A drug group

The drug group described above: Pexidartinib
KEGG drug group DG02960

Members:
* D11270  Pexidartinib (USAN/INN)
* D11271  Pexidartinib hydrochloride (USAN)  <US>

Comment:
* Antineoplastic
